mir181b-1 (ZFIN:ZDB-MIRNAG-041217-25)
GO-CAM causal activity model. Organism: Danio rerio.

Annotated activities:
- mir181b-1 acts causally upstream of or within miRNA-mediated post-transcriptional gene silencing [author statement without traceable support: PMID 12624257]
- mir181b-1 has no recorded molecular function [no data found: GO_REF:0000015]
Other statements:
- mir181b-1 has no recorded location [no data found: GO_REF:0000015]